MNXR170939: zealexin A1 synthase

Reaction: 3 reduced [NADPH--hemoprotein reductase] + (S)-beta-macrocarpene + 3 O2 = 3 oxidized [NADPH--hemoprotein reductase] + zealexin A1 + 4 H2O
Not balanced or not checked.
Compounds:
- reduced [NADPH--hemoprotein reductase] (MNXM1090405; rheaG:11964)
- (S)-beta-macrocarpene (MNXM4209; chebi:61344), C15H24, charge 0, SMILES CC1=CC[C@@H](C2=CCCC(C)(C)C2)CC1
- O2 (MNXM735438; chebi:15379), O2, charge 0, SMILES O=O
- oxidized [NADPH--hemoprotein reductase] (MNXM1090406; rheaG:11965)
- zealexin A1 (MNXM7886; chebi:141852), C15H21O2, charge -1, SMILES CC1(C)CCC=C([C@@H]2CC=C(C(=O)[O-])CC2)C1
- H2O (WATER; mnx:WATER), H2O, charge 0, SMILES [H]O[H]
EC numbers: 1.14.14.160 (zealexin A1 synthase)

The same reaction in each source database:
- Rhea 57544: (S)-beta-macrocarpene + 3 reduced [NADPH--hemoprotein reductase] + 3 O2 = zealexin A1 + 3 oxidized [NADPH--hemoprotein reductase] + 4 H2O + 4 H(+)
